8-HETE
Organism: Homo sapiens

Receptors in cell-cell communication lists:
PPARA (Peroxisome proliferator-activated receptor alpha): listed by MetaLinksDB; metabolite activation